allyl chloride
Rattus norvegicus, Comparative Toxicogenomics Database, MeSH C023698

Allyl chloride results in increased expression of protein:
- Bax, Casp3, Cycs (PMID 17194518)

Allyl chloride results in decreased expression of protein:
- Bcl2 (PMID 17194518)

Allyl chloride results in decreased activity of protein:
- Cat (PMID 16341935)
